SLC27A2 (Homo sapiens): relations recorded in PathBank
The pairs below are inferred automatically from reactions and complexes. Any citations are for those, not for the pair itself.

SLC27A2 catalyses a step that follows the step catalysed by ACAT1 [PMID 8584017, 9784915, 10198260, 10479480, 17371050, 21683154]; ACAT2 [PMID 7911016, 8584017, 9380443, 9784915, 10198260, 10479480 and 15 more]; ACOT12 [PMID 238571, 2901103, 6109001, 10198260, 10479480, 10749848 and 25 more]; BAAT [PMID 2037576, 8034703, 9153233, 9784915, 10092594, 10198260 and 28 more]; COASY [PMID 10198260, 10479480, 10749848, 11591435, 11923312, 11980911 and 8 more]; GNPNAT1 [PMID 10198260, 10479480, 10749848, 11591435, 11980911, 16357361 and 6 more]; HMGCS1 [PMID 1358203, 7913309, 10198260, 10479480, 10749848, 11591435 and 7 more]; HMGCS2 [PMID 1358203, 7893153, 10198260, 11591435, 16357361, 16868315 and 3 more].
SLC27A2 catalyses a step that precedes the step catalysed by GUK1; NME6 [PMID 1735445, 1988962, 2355017, 6361812, 7061426, 7150652 and 5 more]; NT5C; PKLR [PMID 1735445, 1988962, 2355017, 6361812, 7892212, 9784915 and 1 more].